Target: ELOA
Organism: Homo sapiens
Identifier: Q14241
Protein name: Elongin-A

Regulation collected from pathway and interaction resources:
- Binding partners, no direction known: CUL5 [BioGRID, HINT, Lit-BM-17; PMID 28292928, 30794906, 25878247]; ELOB [HINT, HPRD; PMID 10692460, 7660129, 10587522]; ELOC [HINT, Lit-BM-17; PMID 10449727, 10692460, 37932450, 7660129, 18187417, 25878247, 7660122]; NINL [HPRD, SPIKE; PMID 16189514]; RAP1A [HPRD, InnateDB; PMID 15207703]

Intercellular roles and location: ecm, extracellular, intracellular